AT5G40610, glycerol-3-phosphate dehydrogenase [NAD+] (Arabidopsis thaliana)
============================================================

Lipid-related gene in the LIPID MAPS Proteome Database (LMP010417). Gene ID 834060. UniProt Q9SCX9.

Synonyms: MNF13.130; MNF13_130
EC Number: 1.1.1.8
Biophysicochemical Properties: Kinetic parameters: KM=12.8 uM for glycerone phosphate {ECO:0000269 Ref.1}; Vmax=3.2 umol/sec/mg enzyme toward glycerone phosphate {ECO:0000269 Ref.1};
Catalytic Activity: sn-glycerol 3-phosphate + NAD(+) = glycerone phosphate + NADH.
Function: Involved in glycerolipid metabolism. {ECO:0000250}.
Pathway: Membrane lipid metabolism; glycerophospholipid metabolism.
Similarity: Belongs to the NAD-dependent glycerol-3-phosphate dehydrogenase family. {ECO:0000305}.
Subcellular Location: Plastid, chloroplast {ECO:0000269 Ref.1}.
Tissue Specificity: Expressed in young seedlings, flowers and siliques. Expressed at low levels in roots. {ECO:0000269 Ref.1}.
KEGG pathways: Glycerophospholipid metabolism
Reactome pathways: Glycerophospholipid biosynthesis; Synthesis of PA
GO function: glycerol-3-phosphate dehydrogenase [NAD+] activity (IEA); NAD binding (IEA)
GO process: carbohydrate metabolic process (IEA); glycerol-3-phosphate catabolic process (IEA); glycerophospholipid metabolic process (IEA); phospholipid biosynthetic process (IEA)
GO component: chloroplast (IEA); glycerol-3-phosphate dehydrogenase complex (IEA)
Domains: 6-phosphogluconate dehydrogenase, C-terminal-like; Dehydrogenase, multihelical; Glycerol-3-phosphate dehydrogenase, NAD-dependent; Glycerol-3-phosphate dehydrogenase, NAD-dependent, C-terminal; Glycerol-3-phosphate dehydrogenase, NAD-dependent, N-terminal; Glycerol-3-phosphate dehydrogenase, NAD-dependent, eukaryotic; NAD(P)-binding domain